Causal activity model. Organism: Mus musculus.

1. receptor ligand activity, enabled by Bmp2 [direct assay: PMID 21976273]
   occurs in: extracellular region [PMID 21976273]
   part of: BMP signaling pathway (part of osteoblast differentiation (part of bone development)) [PMID 21976273]
   directly positively regulates (+) step 3 (Bmpr1a BMP receptor activity) [direct assay: PMID 11714695]; step 2 (Bmpr1b BMP receptor activity) [direct assay: PMID 11714695]
2. BMP receptor activity, enabled by Bmpr1b [direct assay: PMID 11714695]
   has part: protein serine/threonine kinase activity; BMP binding [PMID 11714695]
   part of: BMP signaling pathway (part of osteoblast differentiation (part of bone development)) [PMID 11714695]
   directly positively regulates (+) step 4 (Bmpr2 protein serine/threonine kinase activity) [direct assay: PMID 11714695]
3. BMP receptor activity, enabled by Bmpr1a [direct assay: PMID 11714695]
   has part: BMP binding [PMID 11714695]; protein serine/threonine kinase activity
   part of: BMP signaling pathway (part of osteoblast differentiation (part of bone development))
   directly positively regulates (+) step 4 (Bmpr2 protein serine/threonine kinase activity) [direct assay: PMID 11714695]
4. protein serine/threonine kinase activity, enabled by Bmpr2 [mutant phenotype: PMID 11714695]
   directly positively regulates (+) step 5 (Map3k7 MAP kinase kinase kinase kinase activity) [direct assay: PMID 11714695]
5. MAP kinase kinase kinase kinase activity, enabled by Map3k7 [mutant phenotype: PMID 20551513]
   part of: osteoblast differentiation (part of bone development) [PMID 20551513]; MAPK cascade (part of osteoblast differentiation (part of bone development)) [PMID 20551513]
   directly positively regulates (+) step 8 (Map2k6 MAP kinase kinase activity) [mutant phenotype: PMID 20551513]; step 6 (MAP kinase kinase activity) [author statement supported by traceable reference: PMID 22298955]
6. MAP kinase kinase activity
   part of: MAPK cascade (part of osteoblast differentiation (part of bone development)) [PMID 22298955]
   directly positively regulates (+) step 7 (Mapk14 MAP kinase activity) [author statement supported by traceable reference: PMID 22298955]
7. MAP kinase activity, enabled by Mapk14 [mutant phenotype: PMID 20551513]
   occurs in: cytosol [PMID 21976273]
   part of: MAPK cascade (part of osteoblast differentiation (part of bone development)) [PMID 20551513]
   directly positively regulates (+) step 10 (Runx2 DNA-binding transcription factor activity) [mutant phenotype: PMID 20551513]
8. MAP kinase kinase activity, enabled by Map2k6 [mutant phenotype: PMID 20551513]
   occurs in: cytosol [PMID 9768359]
   part of: osteoblast differentiation (part of bone development) [PMID 20551513]; MAPK cascade (part of osteoblast differentiation (part of bone development)) [PMID 20551513]
   directly positively regulates (+) step 9 (Mapk11 MAP kinase activity) [author statement supported by traceable reference, mutant phenotype: PMID 20551513, PMID 22298955]
9. MAP kinase activity, enabled by Mapk11 [mutant phenotype: PMID 20551513]
   occurs in: cytosol [PMID 20551513]
   part of: osteoblast differentiation (part of bone development) [PMID 20551513]; MAPK cascade (part of osteoblast differentiation (part of bone development)) [PMID 20551513]
   directly positively regulates (+) step 10 (Runx2 DNA-binding transcription factor activity) [mutant phenotype: PMID 20551513]
10. DNA-binding transcription factor activity, enabled by Runx2 [direct assay: PMID 20551513]
   directly positively regulates (+) step 14 (Alpl alkaline phosphatase activity) [direct assay: PMID 20551513]; step 13 (Sp7 DNA-binding transcription activator activity, RNA polymerase II-specific) [direct assay: PMID 20551513]; step 12 (Ibsp integrin binding) [direct assay: PMID 20551513]; step 11 (Bglap structural constituent of bone)
11. structural constituent of bone, enabled by Bglap
12. integrin binding, enabled by Ibsp
13. DNA-binding transcription activator activity, RNA polymerase II-specific, enabled by Sp7 [direct assay: PMID 30026585]
14. alkaline phosphatase activity, enabled by Alpl
15. BMP binding, enabled by Bmpr1a [direct assay: PMID 11714695]
16. protein serine/threonine kinase activity, enabled by Bmpr1a
17. protein serine/threonine kinase activity, enabled by Bmpr1b
18. BMP binding, enabled by Bmpr1b [direct assay: PMID 11714695]

Gene products: Alpl, Bglap, Bmp2, Bmpr1a, Bmpr1b, Bmpr2, Ibsp, Map2k6, Map3k7, Mapk11, Mapk14, Runx2, Sp7

Model: BMP2-MAPK signaling mouse